Editorial: Regulatory action of calcium channels in pain pathway
Editorial: Regulatory action of calcium channels in pain pathway. Senthilkumar Rajagopal, et al. Front Cell Neurosci. 2022;16:928457. PMC9423735, F1

Regulatory action of voltage-gated calcium channels in pain pathways.
